# vigabatrin
Type: synthetic organic, approved drug

Targets:
- 4-aminobutyrate aminotransferase [ABAT] (inhibitor, irreversible inhibition; pKi 3.1; human; PMID 856582, 22168767)
- Vesicular inhibitory amino acid transporter [SLC32A1] (inhibitor, inhibition, non-selective; pIC50 2.1; human; PMID 9349821)